Organism: Delftia acidovorans (strain DSM 14801 / SPH-1)

Sub-pathway: N(2)-formyl-N(1)-(5-phospho-D-ribosyl)glycinamide from N(1)-(5-phospho-D-ribosyl)glycinamide (formate route)
Step 1 of 1: Formate-dependent phosphoribosylglycinamide formyltransferase, gene purT (Daci_5252), UniProt A9BNI6, EC 6.3.1.21
  N(1)-(5-phospho-beta-D-ribosyl)glycinamide + formate + ATP => N(2)-formyl-N(1)-(5-phospho-beta-D-ribosyl)glycinamide + ADP + phosphate + H(+) [RHEA:24829]
  Function: Involved in the de novo purine biosynthesis. Catalyzes the transfer of formate to 5-phospho-ribosyl-glycinamide (GAR), producing 5-phospho-ribosyl-N-formylglycinamide (FGAR). Formate is provided by PurU via hydrolysis of 10-formyl-tetrahydrofolate.
  Evidence for the pathway: by sequence model

Pathway: IMP biosynthesis via de novo pathway (purine metabolism) in Delftia acidovorans (strain DSM 14801 / SPH-1).
